Organism: Fusarium graminearum PH-1
Core enzymes: HR-PKS, NRPS

Genes, in cluster order
- NRPS7 (FGSG_08209; ESU15173.1; 4372 aa, -): nonribosomal peptide synthetase NRPS7
- PKS6 (FGSG_08208; ESU15174.1; 2554 aa, +): polyketide synthase PKS6
- FGSG_08207 (ESU15175.1; 522 aa, +): cytochrome P450 monooxygenase FGSG_08207
- FGSG_08206 (ESU15176.1; 138 aa, -): Dabb domain-containing protein FGSG_08206
- FGSG_08205 (ESU15177.1; 511 aa, +): aminotransferase FGSG_08205

References: PMID 25412204, doi:10.1021/np500436r

The cluster makes fusaristatin A (FunBGCs FBGC00294).